Signed pathway graph from BioCarta. Organism: Homo sapiens.

MAL is released or formed from Actin/MAL
MAL activates or gives rise to (+) MAL
RHOA activates or gives rise to (+) ROCK1; DIAPH1
ROCK1 activates or gives rise to (+) LIMK1
ACTA1 is released or formed from LIMK1, DIAPH1, Actin/MAL
CDC42 activates or gives rise to (+) MAP4K2
HRAS activates or gives rise to (+) RAF1
RAF1 activates or gives rise to (+) MAP2K1
RAC1 activates or gives rise to (+) MAP4K2
MAP4K2 activates or gives rise to (+) MAP3K1
MAP3K1 activates or gives rise to (+) MAPK8
MAPK8 activates or gives rise to (+) TCF1; MAPK8
MAP2K1 activates or gives rise to (+) MAPK3; MAP2K2
MAP2K2 activates or gives rise to (+) MAPK3; MAP2K2; MAP2K1
MAPK1 activates or gives rise to (+) TCF1; MAPK1; MAPK3
MAPK3 activates or gives rise to (+) TCF1; MAPK1; MAPK3
TCF/MAL/SRF/SRF is a complex of SRF, MAL, TCF1

Genes (19): ACTA1, CDC42, DIAPH1, HNF1A, HRAS, LIMK1, MAL, MAP2K1, MAP2K2, MAP3K1, MAP4K2, MAPK1, MAPK3, MAPK8, RAC1, RAF1, RHOA, ROCK1, SRF

Pathway: role of mal in rho-mediated activation of srf